Enzyme: Transferred to 3.4.22.32 and 3.4.22.33
EC 3.4.22.5
Class: Hydrolases > Acting on peptide bonds (peptidases) > Cysteine endopeptidases

## Comment
* Transferred entry: bromelain (juice). Now EC 3.4.22.32 (stem bromelain) and EC 3.4.22.33 (fruit bromelain)

## History
* EC 3.4.22.5 created 1972, deleted 1978
